MNXR130647: galactose oxidase

Reaction: Unknown (MNXM1104963) + H2O2 (MNXM732620) = raffinose (MNXM1108339) + O2 (MNXM735438)
Not balanced or not checked.
EC numbers: 1.1.3.9 (galactose oxidase)

The same reaction in each source database:
- SABIO-RK 11614: O2 + Raffinose = Unknown + H2O2
